Pathway figure: Upstream regulation of Cdk5 activity in physiological and pathological states
Paper: The Duality of Cdk5: A Master Regulator in Neurodevelopment and a Hijacked Oncogene in Cancer. Yoshiaki V. Nishimura, et al. Cells. 2025 Dec;14(23). PMC12691403, F2
Text mining of the figure suggests these Homo sapiens genes: FYN, CDK5, RET

Caption: Upstream regulation of Cdk5 activity in physiological and pathological states. (A) In physiological settings, Cdk5 activity is transient and tightly controlled. Its activity is modulated by phosphorylation (e.g., at Tyr15 by Fyn, though this remains debated) and terminated via a negative feedback loop where Cdk5 phosphorylates p35, leading to its proteasomal degradation. (B) In pathology, this regulation is bypassed, leading to chronic hyperactivation. In cancer, oncogenic signaling can drive p35 overexpression. In neurodegeneration, neurotoxic insults trigger calpain-mediated cleavage of p35 into the hyperstable p25 fragment. Both pathways result in sustained, aberrant Cdk5 activity
